Possible Homo sapiens genes, matched automatically to the figure's text: FOXM1, CEBPA, CD44, FGF2, POLR2A, PPARG, EGR1, RHOB, RAC2, JUN, CAT, BDNF, HSP90AA1, APOB, MMP2, STAT3, PIK3R1, ALPL, IL6, CXCL12, AURKA, TYMS, VEGFC, ACTA2, EGFR, GABARAPL1, IRS1, GADD45A, CCNB1, IRS2, CCNB2, GADD45B, SGK1, PLK4, BCL6

Caption: Key gene analysis in the OS. a–c Network representation of the protein-protein interactions (PPI) between the top 20 genes of the DEGs in different time points in the OS by the Between mode using cytoHubba app in the Cytoscape. The node’s colors donated the clustering coefficient, and the brighter the color, the higher the clustering, which meant stronger interaction (range from red (high) to yellow (low)), while the size of each node represented node degree distribution. d–f PPI visualization of networks with the DEGs enriched in the hub pathway (FoxO signaling pathway) of the OS, the color, and size of each point meant as the same meaning as above. a, d 2d vs 0d; b, e 3d vs 0d; c, f 4d vs 0d
Paper: Identification of potential specific biomarkers and key signaling pathways between osteogenic and adipogenic differentiation of hBMSCs for osteoporosis therapy. Jianjun Wu, et al. J Orthop Surg Res. 2020;15:437. PMC7510089, F4
Pathway figure: Key gene analysis in the OS
